# cohesin loading factor subunit SCC2
KEGG ortholog K06672
Symbol: SCC2, NIPBL

Pathways:
Cell cycle (map04110)
Cell cycle - yeast (map04111)

Diseases:
Cornelia de Lange syndrome (H00631)

Functional classification:
KEGG Orthology (KO) > Brite Hierarchies > Protein families: genetic information processing > Chromosome and associated proteins
Chromosome and associated proteins > Eukaryotic type > Sister chromatid cohesion proteins > Adherin complex

Genes in model organisms:
Homo sapiens (human): NIPBL
Mus musculus (house mouse): Nipbl
Drosophila melanogaster (fruit fly): Nipped-B
Caenorhabditis elegans (nematode): scc-2
Saccharomyces cerevisiae (budding yeast): SCC2
Arabidopsis thaliana (thale cress): EMB2773
Rattus norvegicus (rat): Nipbl
Danio rerio (zebrafish): nipbla, nipblb
Schizosaccharomyces pombe (fission yeast): mis4
Oryza sativa japonica (Japanese rice): 4342227

References:
Ciosk R et al. Cohesin's binding to chromosomes depends on a separate complex consisting of Scc2 and Scc4 proteins. Mol Cell 5:243-54 (2000) doi:10.1016/S1097-2765(00)80420-7
